Novobiocin biosynthesis in Saccharomyces cerevisiae S288C
Subsystem of Smallbone2013 - Yeast metabolic model with linlog rate law (BioModels BIOMD0000000471), a genome-scale metabolic model of Saccharomyces cerevisiae S288C. It holds 1 reaction.
The model assigns no subsystems; reactions are grouped by the KEGG pathway of their KEGG reaction, so a group may be only a fragment of its pathway.

reaction | equation | compartment | EC | gene rule | PMID
r_1063: tyrosine transaminase | 3-(4-hydroxyphenyl)pyruvate + L-glutamate <-> 2-oxoglutarate + L-tyrosine | cell | - | - | -